Data on one enzyme class from the literature (BRENDA) (part 1 of 2)

Sanchez, M.; Fernandez, J.; Martin, M.; Gibello, A.; Garrido-Pertierra, A. Purification and properties of two succinic semialdehyde dehydrogenases from Klebsiella pneumoniae (1989), Biochim. Biophys. Acta, 990, 225-231.
Organisms: Klebsiella pneumoniae
Substrates and products: succinate semialdehyde + NADP+ + H2O -> succinate + NADPH + 2 H+
Cofactors: NADP+ (specific for NADP+)
Inhibitors (-): not inhibitory: succinate, pyruvate; NADPH
KM: 0.04 mM for succinate semialdehyde (pH 7.8, 30°C); 0.25 mM for NADP+ (pH 7.8, 30°C)
Specific activity: 4.1 µmol/min/mg (pH 7.8, 30°C)
Molecular weight: 300000 Da (gel filtration)
pH optimum: 7.5-7.8
Temperature optimum: 30 °C (assay at)

Tokunaga, M.; Nakano, Y.; Kitaoka, S. Separation and properties of the NAD-linked and NADP-linked isozymes of succinic semialdehyde dehydrogenase in Euglena gracilis z (1976), Biochim. Biophys. Acta, 429, 55-62.
Organisms: Euglena gracilis
Substrates and products: malonate semialdehyde + NADP+ + H2O -> malonate + NADPH + 2 H+ (8.7% of the activity with succinate semialdehyde); no substrate: glyoxylic acid, formic acid, formaldehyde, acetaldehyde, glyoxal, furfural and acrolein; succinate semialdehyde + NADP+ + H2O -> succinate + NADPH + 2 H+
Cofactors: NADP+
Metals and ions: K+ (5 mM, 10% activation)
Activators (+): dithiothreitol (1 mM, 78% activation)
Inhibitors (-): 5,5'-dithiobis(2-nitrobenzoic acid) (0.01 mM, 29% residual activity); Ca2+; Mg2+; Mn2+; N-ethylmaleimide (0.1 mM, complete loss of activity); Ni2+; succinate semialdehyde (substrate inhibition above 1 mM); Zn2+ (1 mM, complete inhibition)
KM: 0.038 mM for NADP+ (pH 8.7, 35°C); 1.06 mM for succinate semialdehyde (pH 8.7, 35°C)
Specific activity: 7.9 µmol/min/mg (pH 8.7, 35°C)
Expression: up-regulated (induction by growth on glutamate)
pH optimum: 8.7
Temperature optimum: 35-45 °C
Thermal stability: 60 °C (stable up to)
Storage: 5°C, unstable unless 30% glycerol is added

Lutke-Eversloh, T.; Steinbuchel, A. Biochemical and molecular characterization of a succinate semialdehyde dehydrogenase involved in the catabolism of 4-hydroxybutyric acid in Ralstonia eutropha (1999), FEMS Microbiol. Lett., 181, 63-71.
Organisms: Cupriavidus necator
Substrates and products: succinate semialdehyde + NAD+ + H2O -> succinate + NADH + 2 H+ (about 11% of the activity with NADP+); succinate semialdehyde + NADP+ + H2O -> succinate + NADPH + 2 H+
Cofactors: NAD+ (about 11% of the activity with NADP+); NADP+
KM: enzyme does not obey Michaelis-Menten kinetics
Specific activity: 14.9 µmol/min/mg (cosubstrate NAD+, pH 11.0, 30°C); 132.1 µmol/min/mg (cosubstrate NADP+, pH 11.0, 30°C)
Function: physiological function (gene is disrupted in a transposon-induced mutant of Ralstonia eutropha exhibiting the phenotype 4-hydroxybutyric acid-leaky)
Expression: the expression of gabD is not specifically induced by either 4-hydroxybutanoic acid or gamma-aminobutanoate
Subunits: x * 5022, calculated, x * 51000, SDS-PAGE
Molecular weight: 5022 Da (x * 5022, calculated, x * 51000, SDS-PAGE); 51000 Da (x * 5022, calculated, x * 51000, SDS-PAGE)
pH optimum: 11
Temperature optimum: 31 °C
Thermal stability: 50 °C (10 min, stable)
Cloning: expression in Escherichia coli

Jaeger, M.; Rothacker, B.; Ilg, T. Saturation transfer difference NMR studies on substrates and inhibitors of succinic semialdehyde dehydrogenases (2008), Biochem. Biophys. Res. Commun., 372, 400-406.
Organisms: Escherichia coli
Substrates and products: 3-carboxybenzaldehyde + NADP+ + H2O -> 3-carboxybenzoate + NADPH + 2 H+; 3-nitrobenzaldehyde + NADP+ + H2O -> 3-nitrobenzoate + NADPH + 2 H+; 4-carboxybenzaldehyde + NADP+ + H2O -> 4-carboxybenzoate + NADPH + H+; benzaldehyde + NADP+ + H2O -> benzoate + NADPH + 2 H+; only the aldehyde forms and not the gem-diol forms of the specific substrate succinic semialdehyde , of selected aldehyde substrates, and of the inhibitor 3-tolualdehyde bind to the enzyme; n-butanal + NADP+ + H2O -> butanoate + NADPH + 2 H+; n-hexanal + NADP+ + H2O -> hexanoate + NADPH + H+; n-pentanal + NADP+ + H2O -> n-pentanoate + NADPH + H+; succinate semialdehyde + NADP+ + H2O -> succinate + NADPH + 2 H+
Cofactors: NAD+ (NAD+ acts as cosubstrate, but the reaction rates are more than 20fold lower than those with NADP+); NADP+ (NAD+ also acts as cosubstrate, but the reaction rates are more than 20fold lower than those with NADP+)
Inhibitors (-): 3-tolualdehyde (only the aldehyde forms and not the gem-diol forms of the inhibitor 3-tolualdehyde bind to the enzyme)
IC50: 0.08 mM for 3-tolualdehyde (pH 8.5, 22°C)
KM: 0.0078 mM for succinate semialdehyde (pH 8.5, 22°C); 0.0446 mM for NADP+ (pH 8.5, 22°C)
Specific activity: 34 µmol/min/mg (pH 8.5, 22°C)
pH optimum: 8.5
pH range: 7.4 (75% of maximum activity)
Temperature optimum: 22 °C (assay at)

Ahn, J.-W.; Kim, Y.-G.; Kim, K.-J. Crystal structure of non-redox regulated SSADH from Escherichia coli (2010), Biochem. Biophys. Res. Commun., 392, 106-111.
Organisms: Escherichia coli
Localisation: cytosol
Crystal structure: to 1.4 A resolution. The overall structure of SSADH shares the general fold of ALDH classes 1 and 2. The SSADH monomer is composed of three domains; an N-terminal NAD(P)-binding domain of residues 1Β125, 148Β256, and 457Β472, a catalytic domain of residues 257Β456, and an oligomerization domain of residues 126Β147 and 473Β482. The catalytic loop of Escherichia coli SSADH, unlike that of human SSADH, does not undergo disulfide bond-mediated structural changes upon changes of environmental redox status. The protein is not regulated via redox-switch modulation. A difference in the conformation of the connecting loop beta15Βbeta16 causes the formation of a water molecule-mediated hydrogen bond network between the connecting loop and the catalytic loop in Escherichia coli SSADH
Cloning: expression in Escherichia coli

Cozzani, I.; Fazio, A.M.; Felici, E.; Barletta, G. Separation and characterization of NAD- and NADP-specific succinate-semialdehyde dehydrogenase from Escherichia coli K-12 3300 (1980), Biochim. Biophys. Acta, 613, 309-317.
Organisms: Escherichia coli K-12
Substrates and products: no substrate: n-butanal, formaldehyde, acetaldehyde, glyoxal, glyoxalate, propanal, glutaraldehyde, benzaldehyde, and anisaldehyde; succinate semialdehyde + NADP+ + H2O -> succinate + NADPH + 2 H+
Activators (+): 2-mercaptoethanol (loss of about 80% of original acitivity after exhaustive dialysis, renaturation in presence of 2-mercaptoethanol)
KM: 0.01 mM for succinate semialdehyde (pH 9.0, 37°C); 0.04 mM for NADP+ (pH 9.0, 37°C)
Expression: down-regulated (decrease by growth of cells on gamma-aminobutanoate)
pH optimum: 9
Temperature optimum: 37 °C (assay at)
pH stability: 8 (rapid decrease in stability above)
Thermal stability: 18 °C (14 h, 78% residual activity); 37 °C (14 h, 69% residual activity)
Storage: -15C, 14 h, 81% residual activity; 18C, 14 h, 78% residual activity

Sanchez, M.; Alvarez, M.A.; Balana, R.; Garrido-Pertierra, A. Properties and functions of two succinic-semialdehyde dehydrogenases from Pseudomonas putida (1988), Biochim. Biophys. Acta, 953, 249-257.
Organisms: Pseudomonas putida
Substrates and products: succinate semialdehyde + NADP+ + H2O -> succinate + NADPH + 2 H+
Cofactors: NADP+ (specific for NADP+)
Activators (+): 2-mercaptoethanol; dithiothreitol
Inhibitors (-): not inhibitory: succinate, pyruvate; NADPH
KM: 0.0199 mM for succinate semialdehyde (pH 8.0, 30°C); 0.135 mM for NADP+ (pH 8.0, 30°C)
Expression: induction is highly coordinated with putrescine:2-oxoglutarate transaminase, gamma-aminobutyraldehyde dehydrogenase and gamma-aminobutyrate:2-oxoglutarate transaminase activities
Molecular weight: 200000 Da (gel filtration)

Bartsch, K.; von Johnn-Marteville, A.; Schulz, A. Molecular analysis of two genes of the Escherichia coli gab cluster: nucleotide sequence of the glutamate:succinic semialdehyde transaminase gene (gabT) and characterization of the succinic semialdehyde dehydrogenase gene (gabD) (1990), J. Bacteriol., 172, 7035-7042.
Organisms: Escherichia coli
Substrates and products: succinate semialdehyde + NADP+ + H2O -> succinate + NADPH + 2 H+
Cofactors: NADP+ (enzyme is specific for NADP+ as a cofactor)
Expression: the genes gabT, coding for glutamate:succinic semialdehyde transaminase, and gabD, encoding succinic semialdehyde dehydrogenase, are cotranscribed from a promoter located upstream of gabD
Subunits: x * 60000, calculated
Molecular weight: 60000 Da (x * 60000, calculated)

Langendorf, C.G.; Key, T.L.; Fenalti, G.; Kan, W.T.; Buckle, A.M.; Caradoc-Davies, T.; Tuck, K.L.; Law, R.H.; Whisstock, J.C. The X-ray crystal structure of Escherichia coli succinic semialdehyde dehydrogenase; structural insights into NADP+/enzyme interactions (2010), PLoS One, 5, e9280.
Organisms: Escherichia coli, Escherichia coli K-12, Escherichia coli MC1061
Natural substrates and products: succinate semialdehyde + NAD+ + H2O -> succinate + NADH + H+ (the enzyme activity in the presence of NADP+ is approximately 20fold higher than that measured in the presence of NAD+) [Escherichia coli, Escherichia coli MC1061]; succinate semialdehyde + NADP+ + H2O -> succinate + NADPH + H+ (the enzyme activity in the presence of NADP+ is approximately 20fold higher than that measured in the presence of NAD+) [Escherichia coli, Escherichia coli MC1061]
Substrates and products: succinate semialdehyde + NADP+ + H2O -> succinate + NADPH + 2 H+ [Escherichia coli K-12]
Cofactors: no cofactor: NAD+ [Escherichia coli K-12]; NAD+ (the enzyme activity in the presence of NADP+ is approximately 20fold higher than that measured in the presence of NAD+) [Escherichia coli]; NADP+ (electron density analysis of binding site. The enzyme activity measured in the presence of NADP+ is approximately 20fold higher than that measured in the presence of NAD+) [Escherichia coli K-12]; NADP+ (the enzyme activity in the presence of NADP+ is approximately 20fold higher than that measured in the presence of NAD+) [Escherichia coli]
KM: 0.01694 mM for succinate semialdehyde (pH 8.0, 30°C) [Escherichia coli K-12]; 0.01694 mM for succinate semialdehyde (in 100 mM sodium phosphate buffer, pH 8.0, 30°C) [Escherichia coli]
Function: metabolism (SSADH plays an essential role in the metabolism of the inhibitory neurotransmitter c-aminobutyric acid) [Escherichia coli]
Subunits: tetramer (x-ray crystallography) [Escherichia coli]; tetramer (crystallographic data) [Escherichia coli K-12]
Crystal structure: comparison to human enzyme, analysis of NADP+ binding site. Enzyme is a homotetramer with the 4 monomers related by a non-crystallographic 222 symmetry. The conserved catalytic site residues and active site residues correspond to C288 and E254 as well as R164, R282 and S445, respectively [Escherichia coli K-12]; in complex with NADP+, hanging drop vapour diffusion method, using 0.2 M ammonium tartrate, 26-31% polyethylene glycol 3350, 10 mM beta-mercaptoethanol and 0.1 M Tris (pH 7.2-7.5) [Escherichia coli]
Cloning: expressed in Escherichia coli BL21(DE3) cells [Escherichia coli]
Purification: nickel chelating Sepharose column chromatography and S200 16/60 gel filtration [Escherichia coli]; recombinant enzyme [Escherichia coli K-12]
Application: medicine (analysis of Escherichia coli SSADH structure with respect to human disease-linked mutations) [Escherichia coli K-12]

Esser, D.; Kouril, T.; Talfournier, F.; Polkowska, J.; Schrader, T.; Bräsen, C.; Siebers, B. Unraveling the function of paralogs of the aldehyde dehydrogenase super family from Sulfolobus solfataricus (2013), Extremophiles, 17, 205-216.
Organisms: Saccharolobus solfataricus, Saccharolobus solfataricus P2
Substrates and products: 2,5-dioxopentanoate + NAD+ + H2O -> ? [Saccharolobus solfataricus, Saccharolobus solfataricus P2]; 2,5-dioxopentanoate + NADP+ + H2O -> ? [Saccharolobus solfataricus, Saccharolobus solfataricus P2]; succinate semialdehyde + NAD+ + H2O -> succinate + NADH + 2 H+ (kcat/Km for NADP+ is 250fold higher compared to kcat/Km for NAD+) [Saccharolobus solfataricus, Saccharolobus solfataricus P2]; succinate semialdehyde + NADP+ + H2O -> succinate + NADPH + 2 H+ (kcat/Km for NADP+ is 250fold higher compared to kcat/Km for NAD+) [Saccharolobus solfataricus, Saccharolobus solfataricus P2]
Cofactors: NAD+ (kcat/Km for NADP+ is 250fold higher compared to kcat/Km for NAD+) [Saccharolobus solfataricus]; NADP+ (kcat/Km for NADP+ is 250fold higher compared to kcat/Km for NAD+) [Saccharolobus solfataricus]
KM: 0.001 mM for succinate semialdehyde (pH 6.5, 70°C, cofactor NAD+) [Saccharolobus solfataricus]; 0.004 mM for succinate semialdehyde (pH 6.5, 70°C, cofactor NADP+) [Saccharolobus solfataricus]; 0.01 mM for NADP+ (pH 6.5, 70°C) [Saccharolobus solfataricus]; 0.1 mM for 2,5-dioxopentanoate (pH 6.5, 70°C, cofactor NAD+) [Saccharolobus solfataricus]; 0.2 mM for 2,5-dioxopentanoate (pH 6.5, 70°C, cofactor NADP+) [Saccharolobus solfataricus]; 11.1 mM for NAD+ (pH 6.5, 70°C) [Saccharolobus solfataricus]
kcat: 16.5 s-1 for NADP+ (pH 6.5, 70°C) [Saccharolobus solfataricus]; 16.8 s-1 for succinate semialdehyde (pH 6.5, 70°C, cofactor NAD+) [Saccharolobus solfataricus]; 18.4 s-1 for succinate semialdehyde (pH 6.5, 70°C, cofactor NADP+) [Saccharolobus solfataricus]; 21.2 s-1 for 2,5-dioxopentanoate (pH 6.5, 70°C, cofactor NADP+) [Saccharolobus solfataricus]; 27.3 s-1 for 2,5-dioxopentanoate (pH 6.5, 70°C, cofactor NAD+) [Saccharolobus solfataricus]; 136.3 s-1 for NAD+ (pH 6.5, 70°C) [Saccharolobus solfataricus]
kcat/KM: 12.3 mM-1 s-1 for NAD+ (pH 6.5, 70°C) [Saccharolobus solfataricus]; 134.1 mM-1 s-1 for 2,5-dioxopentanoate (pH 6.5, 70°C, cofactor NADP+) [Saccharolobus solfataricus]; 215.3 mM-1 s-1 for 2,5-dioxopentanoate (pH 6.5, 70°C, cofactor NAD+) [Saccharolobus solfataricus]; 1789 mM-1 s-1 for succinate semialdehyde (pH 6.5, 70°C, cofactor NAD+) [Saccharolobus solfataricus]; 3066 mM-1 s-1 for NADP+ (pH 6.5, 70°C) [Saccharolobus solfataricus]; 3454 mM-1 s-1 for succinate semialdehyde (pH 6.5, 70°C, cofactor NADP+) [Saccharolobus solfataricus]
Subunits: homodimer (2 * 50000, SDS-PAGE) [Saccharolobus solfataricus]; homodimer (2 * 51600, calculated from sequence) [Saccharolobus solfataricus]
Molecular weight: 50000 Da (2 * 50000, SDS-PAGE) [Saccharolobus solfataricus]; 51600 Da (2 * 51600, calculated from sequence) [Saccharolobus solfataricus]; 114000 Da (gel filtration) [Saccharolobus solfataricus]
pH optimum: 6.5 (assay at) [Saccharolobus solfataricus]
Temperature optimum: 70 °C (assay at) [Saccharolobus solfataricus]
Cloning: expression in Escherichia coli [Saccharolobus solfataricus]

de Carvalho, L.P.; Ling, Y.; Shen, C.; Warren, J.D.; Rhee, K.Y. On the chemical mechanism of succinic semialdehyde dehydrogenase (GabD1) from Mycobacterium tuberculosis (2011), Arch. Biochem. Biophys., 509, 90-99.
Organisms: Mycobacterium tuberculosis, Mycobacterium tuberculosis H37Rv
Natural substrates and products: succinic semialdehyde + NADP+ + H2O => succinate + NADPH + 2 H+ (chemical mechanism based on functional data and structural information proposed, 1H-NMR to probe the stereospecificity of GabD1 show a transfer of the deuteride to the pro-R position of NADP+ indicating GabD1 has A-type stereospecificity) [Mycobacterium tuberculosis, Mycobacterium tuberculosis H37Rv]
Substrates and products: other aldehydes, such as formaldehyde, acetaldehyde and glutaraldehyde, are very poor substrates showing a narrow substrate specificity of GabD1 [Mycobacterium tuberculosis, Mycobacterium tuberculosis H37Rv]
Cofactors: NAD+ (long incubations lead to modest utilization) [Mycobacterium tuberculosis]; NADP+ (preferred substrate) [Mycobacterium tuberculosis]
Metals and ions: Ca2+ (2 to 3-fold activation at saturating concentration) [Mycobacterium tuberculosis]; Co2+ (2 to 3-fold activation at saturating concentration) [Mycobacterium tuberculosis]; Mg2+ (2 to 3-fold activation at saturating concentration) [Mycobacterium tuberculosis]; Mn2+ (2 to 3-fold activation at saturating concentration) [Mycobacterium tuberculosis]; no activation with Cd2+ or Zn2+ [Mycobacterium tuberculosis]; Ni2+ (2 to 3-fold activation at saturating concentration) [Mycobacterium tuberculosis]
Inhibitors (-): Succinic semialdehyde (partial substrate inhibition because velocity decreases to a non-zero value at saturating concentrations of Mg2+ and succinic semialdehyde) [Mycobacterium tuberculosis]
Ki: 0.0628 mM for Succinic semialdehyde (partial substrate inhibition, pH 7.5 and 37°C) [Mycobacterium tuberculosis]
KM: 0.003 mM for Succinic semialdehyde (steady-state parameter, 200 microM succinic semialdehyde and 10 mM Mg2+, at pH 7.5 and 37°C) [Mycobacterium tuberculosis]; 0.0092 mM for NADP+ (steady-state parameter, 50 microM NADP+ and 10 mM Mg2+, at pH 7.5 and 37°C) [Mycobacterium tuberculosis]; 0.0133 mM for Succinic semialdehyde (steady-state parameter, 200 microM succinic semialdehyde, at pH 7.5 and 37°C) [Mycobacterium tuberculosis]; 0.0613 mM for NADP+ (steady-state parameter, 50 microM NADP+, at pH 7.5 and 37°C) [Mycobacterium tuberculosis]
kcat: 1.3 s-1 for NADP+ (steady-state parameter, 50 microM NADP+, at pH 7.5 and 37°C) [Mycobacterium tuberculosis]; 1.9 s-1 for Succinic semialdehyde (steady-state parameter, 200 microM succinic semialdehyde, at pH 7.5 and 37°C) [Mycobacterium tuberculosis]; 2.7 s-1 for NADP+ (steady-state parameter, 50 microM NADP+ and 10 mM Mg2+, at pH 7.5 and 37°C) [Mycobacterium tuberculosis]; 4.7 s-1 for Succinic semialdehyde (steady-state parameter, 200 microM succinic semialdehyde and 10 mM Mg2+, at pH 7.5 and 37°C) [Mycobacterium tuberculosis]
kcat/KM: 21 mM-1 s-1 for NADP+ (steady-state parameter, 50 microM NADP+, at pH 7.5 and 37°C) [Mycobacterium tuberculosis]; 140 mM-1 s-1 for Succinic semialdehyde (steady-state parameter, 200 microM succinic semialdehyde, at pH 7.5 and 37°C) [Mycobacterium tuberculosis]; 290 mM-1 s-1 for NADP+ (steady-state parameter, 50 microM NADP+ and 10 mM Mg2+, at pH 7.5 and 37°C) [Mycobacterium tuberculosis]; 1600 mM-1 s-1 for Succinic semialdehyde (steady-state parameter, 200 microM succinic semialdehyde and 10 mM Mg2+, at pH 7.5 and 37°C) [Mycobacterium tuberculosis]
Function: metabolism (enzyme catalyzes the last step of the gamma-aminobutyrate degradation) [Mycobacterium tuberculosis]
pH range: 5.5-10 (GabD1 could not be assayed below pH 5.5, due to precipitation and loss of activity) [Mycobacterium tuberculosis]
Oxidation stability: GabD1 is naturally resistant to oxidation by H2O2 [Mycobacterium tuberculosis]

Park, J.; Rhee, S. Structural basis for a cofactor-dependent oxidation protection and catalysis of cyanobacterial succinic semialdehyde dehydrogenase (2013), J. Biol. Chem., 288, 15760-15770.
Organisms: Synechococcus sp.
Natural substrates and products: succinate semialdehyde + NADP+ + H2O -> succinate + NADPH + 2 H+ (data from crystal structures provide details about the catalytic mechanism by revealing a covalent adduct of a cofactor with the catalytic cysteine in the binary complex and a proposed thiohemiacetal intermediate in the ternary complex)
Inhibitors (-): H2O2 (50 microM H2O2 sharply reduces activity to 31% of the H2O2-free enzyme and activity further decreases to 3% at 1 mM H2O2)
KM: the Km-value of succinate semialdehyde estimated to be far less than 0.05 mM; 0.439 mM for NADP+ (30°C, pH 7.6)
kcat: 5 s-1 for NADP+ (30°C, pH 7.6)
Function: metabolism (succinic semialdehyde dehydrogenase from Synechococcus is an essential enzyme in the tricarboxylic acid cycle of cyanobacteria)
Variants: C262A (active site mutation, nonfunctional because Cys-262 acts as a nucleophilel); E228A (active site mutation, nonfunctional because Glu-228 acts as a general base); E228Q (active site mutation, nonfunctional because Glu-228 acts as a general base); F132A (activity of about 1030% of the wild type enzyme, indicating a contribution of these succinic semialdehyde binding residues to the overall enzyme activity); F425A (inactive, suggesting that Phe-425 plays an important role in substrate binding); I263A (activity of about 1030% of the wild type enzyme, indicating a contribution of these succinic semialdehyde binding residues to the overall enzyme activity); N131A (mutation of a residue that interacts with the O4 atom or the carboxyl group of succinic semialdehyde thus abolishing enzyme activity); N131D (mutation of a residue that interacts with the O4 atom or the carboxyl group of succinic semialdehyde thus abolishing enzyme activity); R139A (activity of about 1030% of the wild type enzyme, indicating a contribution of these succinic semialdehyde binding residues to the overall enzyme activity); R139K (mutant enzyme exhibited an activity up to 80% that of the wild type enzyme, suggesting the significance of a positively charged residue in the binding of the carboxyl group of succinic semialdehyde); S419A (mutation of a residue that interacts with the O4 atom or the carboxyl group of succinic semialdehyde thus abolishing enzyme activity); W135A (activity of about 1030% of the wild type enzyme, indicating a contribution of these succinic semialdehyde binding residues to the overall enzyme activity)
Subunits: homodimer (gel filtration, SySSADH monomer consists of three segments - alpha/beta-fold N- and C-domains for a cofactor binding and a catalytic domain, and three antiparallel beta-strands constituting a dimerization domain)
Oxidation stability: SySSADH is an oxidation-sensitive enzyme and the formation of the NADP-cysteine adduct is a kinetically preferred event that protects the catalytic Cys-262 from H2O2-dependent oxidative stress
Crystal structure: crystal structures of SySSADH determined in their apo form, as a binary complex with NADP+ and as a ternary complex with succinic semialdehyde and NADPH, resoultion of 1.7 A for the apo form and of 1.4 A for the binary and ternary complex
Cloning: N-terminal His-tagged SySSADH expressed in Escherichia coli B834 (DE3) methionine auxotroph cells
Purification: using immobilized metal affinity chromatography, removal of N-terminal His tag, further purification by immobilized metal affinity chromatography and gel filtration using a Superdex 200 column

Yuan, Z.; Yin, B.; Wei, D.; Yuan, Y.R. Structural basis for cofactor and substrate selection by cyanobacterium succinic semialdehyde dehydrogenase (2013), J. Struct. Biol., 182, 125-135.
Organisms: Synechococcus sp.
Natural substrates and products: succinate semialdehyde + NADP+ + H2O -> succinate + NADPH + 2 H+
Cofactors: no detectable activity by using NAD+ as cofactor; NADP+ (strict preference)
Function: metabolism (Sp2771 enzyme completes together with a novel 2-oxoglutarate decarboxylase a non-canonical tricarboxylic acid cycle)
Variants: C262A (mutation abolishes catalytic activity, catalytic residue); E228A (mutation abolishes catalytic activity, catalytic residue); R139A (90% reduced catalytic activity, residue is involved in substrate binding); S157E (mutation changes cofactor preference from NADP+ to NAD+, but enzyme activity is approximately 10fold reduced); S419A (80% reduced catalytic activity, residue is involved in substrate binding)
Subunits: dimer (Sp2771 monomer is composed of N-terminal cofactor binding domain, a catalytic domain and an oligomerization domain)
Molecular weight: 91000 Da (analytical ultracentrifugation)
Crystal structure: crystal structures of wild type Sp2771 at 2.1 A resolution, Sp2771 S419A mutant at 2.5 A resolution and ternary structure of non-catalytic Sp2771 C262A mutant in complex with NADP + and succinate semialdehyde at 1.7 A resolution
Cloning: insertion of the full length Sp2771 gene into pET28b vector with an N-terminal His-6 tag and expression in Escherichia coli (BL21/DE3) strain
Purification: through Ni2+ affinity column chromatography, followed by a Hi-Load Superdex S-75 26/60 column chromatography

Jang, E.H.; Park, S.A.; Chi, Y.M.; Lee, K.S. Structural insight into the substrate inhibition mechanism of NADP(+)-dependent succinic semialdehyde dehydrogenase from Streptococcus pyogenes (2015), Biochem. Biophys. Res. Commun., 461, 487-493.
Organisms: Streptococcus pyogenes, Streptococcus pyogenes MGAS1882
Substrates and products: succinate semialdehyde + NADP+ + H2O -> succinate + NADPH + 2 H+ [Streptococcus pyogenes, Streptococcus pyogenes MGAS1882]
Cofactors: NADP+ [Streptococcus pyogenes]
Inhibitors (-): succinate semialdehyde (uncompetitive substrate inhibition above 0.02 mM, in the presence of NADP+. Substrate inhibition is induced by the binding of inhibitory succinate semialdehyde in the cofactor-binding site, instead of NADP+) [Streptococcus pyogenes]
Ki: 0.1 mM for succinate semialdehyde (pH 7.0, 30°C) [Streptococcus pyogenes]
KM: 3.95 mM for succinate semialdehyde (pH 7.0, 30°C) [Streptococcus pyogenes]
kcat: 1.69 s-1 for succinate semialdehyde (pH 7.0, 30°C) [Streptococcus pyogenes]
kcat/KM: 0.43 mM-1 s-1 for succinate semialdehyde (pH 7.0, 30°C) [Streptococcus pyogenes]
Crystal structure: structures in a binary complex with succinic semialdehyde as the substrate and a ternary complex with the substrate succinic semialdehyde and the inhibitory succinate semialdehyde, at 2.4 A resolution for both structures [Streptococcus pyogenes]

Jang, E.H.; Park, S.A.; Chi, Y.M.; Lee, K.S. Kinetic and structural characterization for cofactor preference of succinic semialdehyde dehydrogenase from Streptococcus pyogenes (2014), Mol. Cells, 37, 719-726.
Organisms: Streptococcus pyogenes, Streptococcus pyogenes MGAS1882
Substrates and products: succinate semialdehyde + NAD+ + H2O -> succinate + NADH + 2 H+ [Streptococcus pyogenes, Streptococcus pyogenes MGAS1882]; succinate semialdehyde + NADP+ + H2O -> succinate + NADPH + 2 H+ [Streptococcus pyogenes, Streptococcus pyogenes MGAS1882]
Cofactors: NAD+ (NADP+ is preferred over NAD+) [Streptococcus pyogenes]; NADP+ (NADP+ is preferred over NAD+) [Streptococcus pyogenes]
KM: 0.1 mM for NADP+ (pH 7.0, 30°C) [Streptococcus pyogenes]; 0.23 mM for NAD+ (pH 7.0, 30°C) [Streptococcus pyogenes]
kcat: 1.94 s-1 for NAD+ (pH 7.0, 30°C) [Streptococcus pyogenes]; 7.2 s-1 for NADP+ (pH 7.0, 30°C) [Streptococcus pyogenes]
kcat/KM: 7.2 mM-1 s-1 for NADP+ (pH 7.0, 30°C) [Streptococcus pyogenes]; 9.7 mM-1 s-1 for NAD+ (pH 7.0, 30°C) [Streptococcus pyogenes]
Crystal structure: structures in apo-form and in a binary complex with NADP+ at 1.6 A and 2.1 A resolutions, respectively. Both structures show dimeric conformation and contain a single cysteine residue in the catalytic loop of each subunit. Residues Ser158 and Tyr188 participate in the stabilization of the 2'-phosphate group of adenine-side ribose in NADP+ [Streptococcus pyogenes]

BRENDA reference 741822
Organisms: Streptococcus pyogenes, Streptococcus pyogenes MG-AS1882
Natural substrates and products: succinate semialdehyde + NADP+ + H2O -> succinate + NADPH + 2 H+ [Streptococcus pyogenes, Streptococcus pyogenes MG-AS1882]
Substrates and products: in the binary enzyme-succinate semialdehyde-complex of SpSSADH, the succinate semialdehyde shows a tightly bound bent form nearby the catalytic residues, which may be caused by reduction of the cavity volume for substrate binding, compared with other SSADHs. Structural comparison of the tertiary enzyme-succinate semialdehyde-NADP+-complex with a binary complex + of SpSSADH with NADP indicates that the substrate inhibition is induced by the binding of inhibitory succinate semialdehyde in the cofactor-binding site, instead of NADP+. In the active site of enzyme SpSSADH, SSA is buried inside of the substrate-binding pocket formed by Phe133, Tyr136, Val262, Trp418 and Phe426 residues, substrate binding structure, overview [Streptococcus pyogenes, Streptococcus pyogenes MG-AS1882]
Cofactors: NADP+ (cofactor binding structure, overview) [Streptococcus pyogenes]
Inhibitors (-): analysis of the kinetic inhibitory parameters revealed significant substrate inhibition in the presence of NADP+ at concentrations of succinate semialdehyde higher than 0.02 mM, which exhibits complete uncompetitive substrate inhibition, structure-based molecular insights into the substrate inhibition mechanism of SpSSADH, overview [Streptococcus pyogenes]; succinate semialdehyde (complete uncompetitive substrate inhibition. Structural comparison of the tertiary enzyme-succinate semialdehyde-NADP+-complex with a binary complex of SpSSADH with NADP indicates that the substrate inhibition is induced by the binding of inhibitory succinate semialdehyde in the cofactor-binding site, instead of NADP+) [Streptococcus pyogenes]
Ki: 0.1 mM for succinate semialdehyde (recombinant enzyme, pH 7.0, 30°C) [Streptococcus pyogenes]
KM: Michaelis-Menten kinetics [Streptococcus pyogenes]; 0.00395 mM for succinate semialdehyde (recombinant enzyme, pH 7.0, 30°C) [Streptococcus pyogenes]
kcat: 1.69 s-1 for succinate semialdehyde (recombinant enzyme, pH 7.0, 30°C) [Streptococcus pyogenes]
kcat/KM: 426 mM-1 s-1 for succinate semialdehyde (recombinant enzyme, pH 7.0, 30°C) [Streptococcus pyogenes]
pH optimum: 7 (assay at) [Streptococcus pyogenes]
Temperature optimum: 30 °C (assay at) [Streptococcus pyogenes]
Crystal structure: enzyme SpSSADH in a binary complex with succinate semialdehyde as the substrate and a ternary complex with succinate semialdehyde and NADP+, hanging-drop vapor diffusion method, mixing of mixture of 0.001 ml of protein solution with 0.001 ml of reservoir solution, for the binary complex crystal, SpSSADH is pre-incubated with succinate semialdehyde at the molar ratio of 1:2, and the protein-substrate mixture is crystallized over 00.5 ml of reservoir solution containing 0.1 M sodium acetate trihydrate, pH 4.6, and 2.0 M ammonium sulfate, the trinary complex is obtained by soaking the pre-grown NADP+ co-crystallized crystal with a 1:10 molar ratio of succinate semialdehyde under the same reservoir conditions, 22°C, X-ray diffraction structure determination and analysis at 2.4 A resolution, molecular replacement method with the apo-structure of SpSSADH, PDB ID 4OGD, as the search model [Streptococcus pyogenes]
Cloning: gene ssadh, recombinant expression in Escherichia coli strain BL21(DE3) [Streptococcus pyogenes]

Enzyme: EC 1.2.1.79: succinate-semialdehyde dehydrogenase (NADP+).
Synonyms: gabD, GabD1, NADP+-dependent succinic semialdehyde dehydrogenase, Sp2771, SpSSADH, SSADH, SSADH-II, SSO1842, succinic semialdehy de dehydrogenase, succinic semialdehyde dehydrogenase, SYNPCC7002_A2771, SySSADH
BRENDA pathways: acetyl CoA biosynthesis; glutamate and glutamine metabolism
KEGG pathways: Alanine, aspartate and glutamate metabolism; Aminobenzoate degradation; Butanoate metabolism; Microbial metabolism in diverse environments; Nicotinate and nicotinamide metabolism; Tyrosine metabolism; beta-Alanine metabolism
MetaCyc pathways: 4-aminobutanoate degradation I; 4-aminobutanoate degradation II; 4-aminobutanoate degradation III; 4-aminobutanoate degradation IV; 4-hydroxyphenylacetate degradation; GABA shunt I; GABA shunt II; N-methylpyrrolidone degradation; TCA cycle IV (2-oxoglutarate decarboxylase); mandelate degradation I; nicotine degradation I (pyridine pathway); nicotine degradation II (pyrrolidine pathway)
Lutke-Eversloh 1999, Protein: gabD (Q9RBF6)
Jaeger 2008, Protein: gabD (P25526)
Langendorf 2010, Protein: gabD (P25526) [Escherichia coli, Escherichia coli K-12, Escherichia coli MC1061]
Langendorf 2010, Names used: gabD [Escherichia coli K-12]; SSADH [Escherichia coli, Escherichia coli K-12]; succinic semialdehyde dehydrogenase [Escherichia coli, Escherichia coli K-12]
Esser 2013, Protein: gapN-2 (Q97XA5) [Saccharolobus solfataricus, Saccharolobus solfataricus P2]
Esser 2013, Names used: SSADH-II [Saccharolobus solfataricus]; SSO1842 (ordered locus name) [Saccharolobus solfataricus]
de Carvalho 2011, Protein: gabD1 (P9WNX9) [Mycobacterium tuberculosis, Mycobacterium tuberculosis H37Rv]
de Carvalho 2011, Names used: GabD1 [Mycobacterium tuberculosis]
Park 2013a, Protein: B1XMM6
Park 2013a, Names used: SSADH; SySSADH
Yuan 2013, Protein: B1XMM6
Yuan 2013, Names used: Sp2771; SSADH
Jang 2015, Protein: A0A0J9X1M8 [Streptococcus pyogenes, Streptococcus pyogenes MGAS1882]
Jang 2015, Names used: gabD [Streptococcus pyogenes]; succinic semialdehyde dehydrogenase [Streptococcus pyogenes]
Jang 2014, Protein: A0A0J9X1M8 [Streptococcus pyogenes, Streptococcus pyogenes MGAS1882]
BRENDA reference 741822, Protein: A0A0J9X1M8 [Streptococcus pyogenes, Streptococcus pyogenes MG-AS1882]
BRENDA reference 741822, Names used: NADP+-dependent succinic semialdehyde dehydrogenase [Streptococcus pyogenes]; SpSSADH [Streptococcus pyogenes]; SSADH [Streptococcus pyogenes]